A mathematical model (Homo sapiens)

Compartments: Excreted (size 1); HepaticTissue (size 1) FMA:15815; Intake (size 1); Intestine (size 1) BTO:0000648; PeripheralTissue (size 1) FMA:9637; Plasma (size 1) BTO:0000131

Species
- DC: symbol species_1; in Intake; initial 304; fixed; CHEBI:16113
- NHDL: symbol species_10; in Plasma; initial 100; UniProt Q00341 HDLBP
- PFC: symbol species_11; in PeripheralTissue; initial 57516; CHEBI:16113
- HCS: symbol species_12; in HepaticTissue; initial 0; fixed
- HCE: symbol species_13; in HepaticTissue; initial 10000; CHEBI:17002
- ACAT: symbol species_14; in HepaticTissue; initial 100; UniProt P04180 LCAT; CHEBI:17984
- CEH: symbol species_15; in HepaticTissue; initial 100; UniProt Q6PIU2 NCEH1
- HNHDLS: symbol species_16; in HepaticTissue; initial 0; fixed
- VLDLC: symbol species_17; in Plasma; initial 20; UniProt P98155 VLDLR
- HLDLRs: symbol species_18; in HepaticTissue; initial 100; UniProt P01130 LDLR
- HLDLRsS: symbol species_19; in HepaticTissue; initial 600; fixed
- IC: symbol species_2; in Intestine; initial 3150; CHEBI:16113
- HLDLRD: symbol species_20; in HepaticTissue; initial 0
- IDLC: symbol species_21; in Plasma; initial 20; UniProt P01130 LDLR
- LPL: symbol species_22; in Plasma; initial 100; UniProt P06858 LPL
- LDLC: symbol species_23; in Plasma; initial 100; UniProt P01130 LDLR
- HSL: symbol species_24; in Plasma; initial 100; UniProt Q05469 LIPE
- PLDLRs: symbol species_25; in PeripheralTissue; initial 100; UniProt P01130 LDLR
- PLDLRsS: symbol species_26; in PeripheralTissue; initial 575.16; fixed
- PLDLRD: symbol species_27; in PeripheralTissue; initial 0
- PCE: symbol species_28; in PeripheralTissue; initial 9363; CHEBI:17002
- PSS: symbol species_29; in PeripheralTissue; initial 0
- ICS: symbol species_3; in Intestine; initial 0; fixed
- HDLC: symbol species_30; in Plasma; initial 45; UniProt Q00341 HDLBP
- LCAT: symbol species_31; in Plasma; initial 100; UniProt P04180 LCAT; CHEBI:61995
- PCS: symbol species_32; in PeripheralTissue; initial 0; fixed
- CETP: symbol species_33; in Plasma; initial 100; UniProt P11597 CETP
- SRB1: symbol species_34; in HepaticTissue; initial 100; UniProt Q8WTV0 SCARB1
- HBS: symbol species_4; in HepaticTissue; initial 400; CHEBI:22868
- IBS: symbol species_5; in Intestine; initial 467; CHEBI:22868
- EBS: symbol species_6; in Excreted; initial 0; CHEBI:22868
- HFC: symbol species_7; in HepaticTissue; initial 60000; CHEBI:16113
- EC: symbol species_8; in Excreted; initial 0; CHEBI:16113
- INHDLS: symbol species_9; in Plasma; initial 0; fixed

Reactions
1. Ingestion: DC => IC
   modifier: DC
   rate = k1 * species_1 * multiplier
   with k1 = 1
   GO:0070508
2. Billary Cholesterol Release: HFC => IC
   modifiers: HFC
   rate = function_6(BCRmax, BCRt, species_7, BS)
   with BS = 5, BCRt = 55326, BCRmax = 2000
3. Hepatic Cholesterol Synthesis: HCS => HFC
   modifiers: HFC
   rate = function_7(HCSmax, species_7, HCSt, HS)
   with HS = 5, HCSt = 93925, HCSmax = 500
4. Hepatic Cholesterol Storage: HFC => HCE
   modifiers: HFC, ACAT (raises the rate)
   rate = function_8(k9, species_14, species_7)
   with k9 = 1
5. Release of Stored Cholesterol: HCE => HFC
   modifiers: HCE, CEH (raises the rate)
   rate = function_9(k10, species_15, species_13)
   with k10 = 5.998
6. Hepatic Nascent HDL Synthesis: HNHDLS => NHDL
   modifiers: PFC (raises the rate)
   rate = function_10(k11, species_11)
   with k11 = 0.005
   GO:0042158
7. VLDL Cholesterol Formation: HFC => VLDLC
   modifier: HFC
   rate = k1 * species_7
   with k1 = 0.016
8. Hepatic LDLR Synthesis: HLDLRsS => HLDLRs
   modifiers: HFC (lowers the rate), HLDLRsS
   rate = function_11(khrs, species_19, species_7)
   with khrs = 100
9. Hepatic LDL Receptor Degradation: HLDLRs => HLDLRD
   modifier: HLDLRs
   rate = k1 * species_18
   with k1 = 0.01
10. VLDL Cholesterol ReUptake: VLDLC => HFC
   modifier: VLDLC
   rate = k1 * species_17
   with k1 = 0.0496
11. IDL Cholesterol Formation: VLDLC => IDLC
   modifiers: LPL (raises the rate), VLDLC
   rate = function_12(k15, species_17, species_22)
   with k15 = 0.43
12. Intestinal Cholesterol Synthesis: ICS => IC
   modifiers: IC
   rate = function_1(ICSmax, species_2, ICt, IS)
   with IS = 5, ICt = 3120, ICSmax = 100
   GO:0006695
13. IDL Cholesterol ReUptake: IDLC => HFC
   modifier: IDLC
   rate = k1 * species_21
   with k1 = 0.054
14. LDL Cholesterol Formation: IDLC => LDLC
   modifiers: HSL (raises the rate), IDLC
   rate = function_13(k17, species_21, species_24)
   with k17 = 0.38
15. Receptor Dependent Hepatic Uptake: LDLC => HFC
   modifiers: HLDLRs (raises the rate), LDLC
   rate = function_14(k18, species_23, species_18)
   with k18 = 0.068
16. Receptor Independent Hepatic Uptake: LDLC => HFC
   modifier: LDLC
   rate = k1 * species_23
   with k1 = 0.005
17. Receptor Dependent Peripheral Uptake: LDLC => PFC
   modifiers: LDLC, PLDLRs (raises the rate)
   rate = function_15(k20, species_25, species_23)
   with k20 = 0.00675
18. Receptor Independent Peripheral Uptake: LDLC => PFC
   modifier: LDLC
   rate = k1 * species_23
   with k1 = 5e-06
19. Peripheral LDLR Synthesis: PLDLRsS => PLDLRs
   modifiers: PFC (lowers the rate), PLDLRsS
   rate = function_16(kprs, species_26, species_11)
   with kprs = 100
20. Peripheral LDL Receptor Degradation: PLDLRs => PLDLRD
   modifier: PLDLRs
   rate = k1 * species_25
   with k1 = 0.01
21. Peripheral Cholesterol Storage: PFC => PCE
   modifiers: PFC, ACAT (raises the rate)
   rate = function_17(k23, species_14, species_11)
   with k23 = 0.017386
22. Release of Stored Peripheral Cholesterol: PCE => PFC
   modifiers: PCE, CEH (raises the rate)
   rate = function_18(k24, species_15, species_28)
   with k24 = 0.1068
23. Bile Salt Release: HBS => IBS
   modifier: HBS
   rate = k1 * species_4
   with k1 = 6
   GO:0015721
24. Peripheral Steroid Production: PFC => PSS
   modifier: PFC
   rate = k1 * species_11
   with k1 = 0.0005
25. HDL Cholesterol Formation: NHDL + PFC => HDLC
   modifiers: LCAT (raises the rate), NHDL, PFC
   rate = function_19(k26, species_11, species_10, species_31)
   with k26 = 1.5e-05
26. Peripheral Cholesterol Synthesis: PCS => PFC
   modifier: PFC
   rate = function_20(PCSmax, species_11, PPCt, PCSS)
   with PCSS = 5, PPCt = 80342, PCSmax = 500
27. CETP Mediated Transfer To VLDL: HDLC => VLDLC
   modifiers: CETP (raises the rate), HDLC
   rate = function_21(k27, species_30, species_33)
   with k27 = 0.01
   GO:0030301
28. CETP Mediated TransferTo LDL: HDLC => LDLC
   modifiers: CETP (raises the rate), HDLC
   rate = function_22(k28, species_30, species_33)
   with k28 = 0.001
   GO:0030301
29. Reverse Cholesterol Transport: HDLC => HFC
   modifiers: SRB1 (raises the rate), HDLC
   rate = function_23(k29, species_30, species_34)
   with k29 = 0.05
   GO:0043691
30. Bile Salt Return: IBS => HBS
   modifier: IBS
   rate = k1 * species_5
   with k1 = 4.29
   GO:0015721
31. Bile Salt Excretion: IBS => EBS
   modifier: IBS
   rate = k1 * species_5
   with k1 = 0.856
   GO:0015721
32. Bile Salt Synthesis: HFC => HBS
   modifiers: HBS, HFC
   rate = function_2(k5, species_7, species_4)
   with k5 = 2.66
   GO:0006699
33. Cholesterol Absorption: IC => HFC
   modifiers: IBS (raises the rate), IC
   rate = function_3(k6, species_2, species_5)
   with k6 = 0.0005286
   GO:0030299
34. Cholesterol Excretion: IC => EC
   modifiers: IBS (raises the rate), IC
   rate = function_4(k7, species_2, species_5)
   with k7 = 0.0005286
   GO:0033344
35. Intestinal Nascent HDL Synthesis: INHDLS => NHDL
   modifiers: PFC (raises the rate)
   rate = function_5(k8, species_11)
   with k8 = 0.0005
   GO:0042158

Functions
- function_1(ICSmax, IC, ICt, IS) = ICSmax / (1 + (IC / ICt)^IS)
- function_2(k5, HFC, HBS) = k5 * HFC / HBS
- function_3(k6, IC, IBS) = k6 * IC * IBS
- function_7(HCSmax, HFC, HCSt, HS) = HCSmax / (1 + (HFC / HCSt)^HS)
- function_9(k10, CEH, HCE) = k10 * CEH * HCE
- function_23(k29, HDLC, SRB1) = k29 * HDLC * SRB1
- function_22(k28, HDLC, CETP) = k28 * HDLC * CETP
- function_21(k27, HDLC, CETP) = k27 * HDLC * CETP
- function_20(PCSmax, PFC, PPCt, PCSS) = PCSmax / (1 + (PFC / PPCt)^PCSS)
- function_19(k26, PFC, NHDL, LCAT) = k26 * PFC * NHDL * LCAT
- function_18(k24, CEH, PCE) = k24 * CEH * PCE
- function_17(k23, ACAT, PFC) = k23 * ACAT * PFC
- function_16(kprs, PLDLRsS, PFC) = kprs * PLDLRsS / PFC
- function_15(k20, PLDLRs, LDLC) = k20 * PLDLRs * LDLC
- function_14(k18, LDLC, HLDLRs) = k18 * LDLC * HLDLRs
- function_13(k17, IDLC, HSL) = k17 * IDLC * HSL
- function_12(k15, VLDLC, LPL) = k15 * VLDLC * LPL
- function_11(khrs, HLDLRsS, HFC) = khrs * HLDLRsS / HFC
- function_10(k11, PFC) = k11 * PFC
- function_8(k9, ACAT, HFC) = k9 * ACAT * HFC
- function_6(BCRmax, BCRt, HFC, BS) = BCRmax / (1 + (BCRt / HFC)^BS)
- function_5(k8, PFC) = k8 * PFC
- function_4(k7, IC, IBS) = k7 * IC * IBS

Parameters
multiplier = 1

This is mcauley1 (SBML model, repository ICB-DCM/solverstudy).

Organism: Homo sapiens